HIF-1A pathway and creation of an HIF-1A knockout mouse model
Fibroblast-Specific Deletion of Hypoxia Inducible Factor-1 Critically Impairs Murine Cutaneous Neovascularization and Wound Healing. Dominik Duscher, et al. Plast Reconstr Surg. ;136(5):1004-1013. PMC5951620, F1

The HIF-1α pathway and creation of an HIF-1α knockout mouse model. (Above) HIF-1α is a critical mediator in the cellular and tissue response to hypoxia. The function of this transcription factor is impaired by chronic hyperglycemia and aging, leading to impaired neovascularization and ischemic tissue recovery in diabetic and aged patients. (Center) Exon 1 of the Hif1 gene, which is flanked by loxP sites, is excised in cells expressing Cre recombinase under the Col1a2 promoter. (Below) Recombination after tamoxifen induction results in a fibroblast knockout of HIF-1α, allowing the assessment of dermal-specific deletion of HIF-1α during cutaneous wound healing and ischemic flap survival. PHD, prolyl hydroxylase; HRE, hypoxia response element.
